Organism: Coxiella burnetii (strain RSA 493 / Nine Mile phase I)

Sub-pathway: glycine from L-threonine
Step 1 of 2: L-threonine 3-dehydrogenase, gene tdh (CBU_0112), UniProt Q83F39, EC 1.1.1.103
  L-threonine + NAD(+) = (2S)-2-amino-3-oxobutanoate + NADH + H(+) [RHEA:13161]
  Cofactors: Zn(2+)
  Location: Cytoplasm
  Function: Catalyzes the NAD(+)-dependent oxidation of L-threonine to 2-amino-3-ketobutyrate.
  Evidence for the pathway: by sequence model

Pathway: L-threonine degradation via oxydo-reductase pathway (amino-acid degradation) in Coxiella burnetii (strain RSA 493 / Nine Mile phase I).
